Cell hierarchies in colorectal cancer: focus on APC and BRAF
Cell hierarchies in colorectal cancer: focus on APC and BRAF. Markus Morkel, et al. Oncoscience. 2015;2(8):675-676. PMC4580056, F1

Top: conventional progression pathway via knock-down/loss of APC or expression of stabilized β-Catenin; Bottom: serrated progression pathway initiated by activation of BRAF. Dashed lines indicate non-malignant endpoints, either by tissue reversion (restoration of APC or inactivation of stabilized β-Catenin) or stem cell exhaustion (BRAF hyperactivation). Mutations in key oncogenes and tumor suppressors are given in blue and green, respectively. Changes in the stem cell pool are indicated in red. Code for cell types: stem cells (red); proliferative progenitors (pink); differentiated cells (blue); cancer cells (red-blue).

Candidate Mus musculus genes, from OCR of the figure and alias matching: Kras, Ctnnb1, Braf, 1T
